OTUB1: pathway-derived functional interactions
Reactome functional interaction network. Organism: Homo sapiens.

- OTUB1 is functionally linked, without direction, to [same complex, shared input] ESR1, RHOA, RNF128, TP53, TRAF3, TRAF6, UBE2D1.
- OTUB1 is functionally linked, without direction, to [same complex] USP8.